BMS-986235
Type: synthetic organic

Targets:
FPR1 [Fpr1] (agonist; pEC50 6.3; mouse; PMID 32407089)
FPR1 [FPR1] (agonist; pEC50 6.4; human; PMID 32407089)
FPR2 [Fpr2] (agonist; pEC50 9.3; mouse; PMID 32407089)
FPR2 [FPR2] (agonist, selective; pEC50 8.3; human; PMID 32407089)